Reaction: Sucrose + Levan <-> Glucose + Levan (SABIO-RK)

Bacillus subtilis: levansucrase (EC 2.4.1.10), sacB (P05655). Source: Selected mutations in Bacillus subtilis levansucrase semi-conserved regions affecting its biochemical properties (PMID 18596022).
  - Sucrose + Levan => Glucose + Levan; rate law Michaelis-Menten; recombinant; pH 6, 37 °C; Km(Sucrose) 0.008 M, half-life 3120 ± 287.4 s, concentration(Sucrose) 0 to 1.2 M, kcat/Km(Sucrose) 2.03e+04 M^-1 s^-1, concentration(unknown compound) 8.334e-06 katal l^-1, kcat 164.6 s^-1
  - Levan + Sucrose => Levan + Glucose
  - Sucrose + Levan => Glucose + Levan
  - Sucrose + Levan => Levan + Glucose